detoxification of reactive carbonyls in chloroplasts

Source: MetaCyc pathway diagram

Processes:
1. NADPH + H+ + acrolein => NADP+ + 1-propanal
   catalysed by: alkenal/one oxidoreductase [chloroplast stroma]
2. H+ + acrolein + NADPH => NADP+ + allyl alcohol
3. H+ + NADPH + trans-4-hexen-3-one => NADP+ + hexan-3-one
   catalysed by: alkenal/one oxidoreductase [chloroplast stroma]
4. NADPH + (E)-2-hexenal + H+ => NADP+ + (E)-2-hexenol
   catalysed by: aldo-keto reductase family 4 member C9 [chloroplast]; aldehyde reductase (chloroplastic); aldehyde reductase (cytosolic); aldehyde reductase; aldehyde reductase (chloroplastic) [chloroplast]
5. H+ + NADPH + methylglyoxal => NADP+ + acetol
   catalysed by: aldo-keto reductase family 4 member C9 [chloroplast]; aldehyde reductase; aldose reductase; aldehyde reductase (chloroplastic); YqhD; aldo-keto reductase family 4 member C8; aldehyde reductase (chloroplastic) [chloroplast]
6. (E)-2-pentenal + H+ + NADPH => (E)-2-pentenol + NADP+
   catalysed by: aldehyde reductase; aldehyde reductase (cytosolic); aldehyde reductase (chloroplastic) [chloroplast]; aldehyde reductase (chloroplastic); aldo-keto reductase family 4 member C9 [chloroplast]
7. NADPH + H+ + but-3-en-2-one => butan-2-one + NADP+
   catalysed by: alkenal/one oxidoreductase [chloroplast stroma]
8. NADPH + H+ + (Z)-3-hexanal => (3Z)-hex-3-en-1-ol + NADP+
   catalysed by: aldehyde reductase (chloroplastic); aldehyde reductase (chloroplastic) [chloroplast]
9. pent-1-en-3-one + H+ + NADPH => NADP+ + 1-pentan-3-one
   catalysed by: alkenal/one oxidoreductase [chloroplast stroma]
10. (Z)-but-2-enal + H+ + NADPH => butan-1-al + NADP+
   catalysed by: alkenal/one oxidoreductase [chloroplast stroma]

Identifier: PWY-6786
